References for The Phage P22 Injectisome (P22 Injectisome) Family (TC 1.A.45)

Israel, V. (1977). E proteins of bacteriophage P22. I. Identification and ejection from wild-type and defective particles. J. Virol. 23: 91-97. 328927
Perez, G.L. and S. Maloy, personal communication.
Perez, G.L., B. Huynh, M. Slater, and S. Maloy. (2009). Transport of phage P22 DNA across the cytoplasmic membrane. J. Bacteriol. 191: 135-140. 18978055